Stabilization and expansion of the E-cadherin adherens junction

Organism: Homo sapiens
Source: NCI-Nature Pathway Interaction Database ecadherin_stabilization_pathway

Outcomes:
- actin cable formation: activators (+): Dia (DIAPH1) {active}
- actin cable formation: activators (+): Mena (ENAH) {active}
- actin cable formation: activators (+): VASP {active}
- adherens junction assembly: activators (+): Nezha (CAMSAP3)
- adherens junction assembly: activators (+): KIF3C (KIFC3)
- adherens junction assembly: activators (+): Dia (DIAPH1) {active}
- adherens junction assembly: activators (+): PI-4-5-P2
- regulation of calcium-dependent cell-cell adhesion: activators (+): MGAT3 {active}
- regulation of cell-cell adhesion: activators (+): myosin II complex {active}
- regulation of cell-cell adhesion: activators (+): Vinculin (VCL)
- cortical microtubule organization: activators (+): E-cadherin/Ca2+/beta catenin/alpha catenin/p120 catenin {form 1}
- actin cytoskeleton organization: activators (+): Vinculin (VCL)
- Wnt receptor signaling pathway: inhibited by: E-cadherin/Ca2+/beta catenin/alpha catenin/p120 catenin {form 1}
- cortical actin cytoskeleton stabilization: activators (+): E-cadherin/Ca2+/beta catenin/alpha catenin/p120 catenin/EPLIN/cortical actin cytoskeleton
- establishment of epithelial cell apical/basal polarity: activators (+): SEC6/SEC8
- establishment of epithelial cell apical/basal polarity: activators (+): Syntaxin-4 (STX4)
- epithelial cell differentiation: activators (+): E-cadherin/Ca2+/beta catenin/alpha catenin/p120 catenin {form 1}
- adherens junction organization: activators (+): myosin II complex {active}
- adherens junction organization: activators (+): E-cadherin/Ca2+/beta catenin/alpha catenin/p120 catenin/EPLIN/cortical actin cytoskeleton

Steps (the source gives no order; links and order are inferred where one step's product is used by another):

Step 1.
Inputs: RhoA/GDP {inactive} + GTP
Outputs: GDP + RhoA/GTP {active} [cell-cell junction]
Catalyst: E-cadherin/Ca2+/beta catenin/alpha catenin/p120 catenin {form 1} [cell-cell junction]
Where:
  RhoA/GDP {inactive} = complex of GDP, RHOA
  RhoA/GTP {active} = complex of GTP, RHOA
  E-cadherin/Ca2+/beta catenin/alpha catenin/p120 catenin {form 1} = complex of p120 catenin (CTNND1), E-cadherin (CDH1), Ca2+, alpha catenin (CTNNA1), beta catenin (CTNNB1)
PMID: 17646397, 9182672, 10980705
Next: step 5, step 2

Step 2.
Inputs: ROCK1
Outputs: ROCK1 {active} [cell-cell junction]
Catalyst: RhoA/GTP {active} [cell-cell junction]
PMID: 16030252
Next: step 3, step 4

Step 3.
Inputs: myosin II complex {inactive}
Outputs: myosin II complex {active} [cell-cell junction]
Catalyst: ROCK1 {active} [cell-cell junction]
Where:
  myosin II complex {inactive} = complex of MYL2 {phosphorylated residue}
  myosin II complex {active} = complex of MYL2 {phosphorylated residue}
PMID: 16030252
Next: adherens junction organization, regulation of cell-cell adhesion

Step 4.
Inputs: Mena (ENAH)
Outputs: Mena (ENAH) {active} [cell-cell junction]
Catalyst: ROCK1 {active} [cell-cell junction]
PMID: 16371509
Next: actin cable formation

Step 5.
Inputs: Dia (DIAPH1) {inactive}
Outputs: Dia (DIAPH1) {active} [cell-cell junction]
Catalyst: RhoA/GTP {active} [cell-cell junction]
PMID: 17940061
Next: adherens junction assembly, actin cable formation

Step 6. Transport
Inputs: alpha-actinin (ACTN1) [cytoplasm]
Outputs: alpha-actinin (ACTN1) [cell-cell junction]
Catalyst: E-cadherin/Ca2+/beta catenin/alpha catenin/p120 catenin {form 1} [cell-cell junction]
PMID: 7790378, 18413140
Next: step 7

Step 7.
Inputs: LPP
Outputs: LPP {active} [cell-cell junction]
Catalyst: alpha-actinin (ACTN1) [cell-cell junction]
PMID: 18413140
Next: step 8

Step 8.
Inputs: VASP
Outputs: VASP {active} [cell-cell junction]
Catalyst: LPP {active} [cell-cell junction]
PMID: 18413140, 16613855
Next: adherens junction organization, actin cable formation

Step 9. Complex assembly
Inputs: E-cadherin/Ca2+/beta catenin/alpha catenin/p120 catenin {form 1} [cell-cell junction] + EPLIN (LIMA1)
Outputs: E-cadherin/Ca2+/beta catenin/alpha catenin/p120 catenin/EPLIN [cell-cell junction]
Where:
  E-cadherin/Ca2+/beta catenin/alpha catenin/p120 catenin/EPLIN = complex of p120 catenin (CTNND1), EPLIN (LIMA1), E-cadherin (CDH1), Ca2+, alpha catenin (CTNNA1), beta catenin (CTNNB1)
PMID: 18093941
Next: step 10

Step 10. Complex assembly
Inputs: cortical actin cytoskeleton + E-cadherin/Ca2+/beta catenin/alpha catenin/p120 catenin/EPLIN [cell-cell junction]
Outputs: E-cadherin/Ca2+/beta catenin/alpha catenin/p120 catenin/EPLIN/cortical actin cytoskeleton [cell-cell junction]
Where:
  E-cadherin/Ca2+/beta catenin/alpha catenin/p120 catenin/EPLIN/cortical actin cytoskeleton = complex of cortical actin cytoskeleton, p120 catenin (CTNND1), EPLIN (LIMA1), E-cadherin (CDH1), Ca2+, alpha catenin (CTNNA1), beta catenin (CTNNB1)
PMID: 18093941
Next: adherens junction organization, cortical actin cytoskeleton stabilization

Step 11.
Inputs: PIP5K1C
Outputs: PIP5K1C {active}
Catalyst: E-cadherin/Ca2+/beta catenin/alpha catenin/p120 catenin {form 1} [cell-cell junction]
PMID: 17261850
Next: step 12, step 14

Step 12.
Inputs: PI-4-P
Outputs: PI-4-5-P2 [cell-cell junction]
Catalyst: PIP5K1C {active}
PMID: 17261850
Next: step 13, adherens junction assembly, regulation of cell-cell adhesion

Step 13. Transport
Inputs: exocyst (EXOC1)
Outputs: exocyst (EXOC1) [plasma membrane]
Catalyst: PI-4-5-P2 [cell-cell junction]
PMID: 17761530

Step 14.
Inputs: PIP5K1C {active}

Step 15. Complex assembly
Inputs: 2 Ephrin A1/EPHA2 [integral to membrane]
Outputs: Ephrin A1/EPHA2 {active, form 1} [cell-cell junction]
Catalyst: E-cadherin/Ca2+/beta catenin/alpha catenin/p120 catenin {form 1} [cell-cell junction]
Where:
  Ephrin A1/EPHA2 = complex of Ephrin A1 (EFNA1), EPHA2
  Ephrin A1/EPHA2 {active, form 1} = complex of 2 Ephrin A1 (EFNA1), 2 EPHA2 {O4'-phospho-L-tyrosine at 594}
PMID: 10511313, 10769210, 19193766
Next: step 16

Step 16. Complex assembly
Inputs: NCK1/GIT1 + Ephrin A1/EPHA2 {active, form 1} [cell-cell junction]
Outputs: Ephrin A1/EPHA2/NCK1/GIT1 {active} [cell-cell junction]
Where:
  NCK1/GIT1 = complex of NCK1, GIT1 {active}
  Ephrin A1/EPHA2/NCK1/GIT1 {active} = complex of 2 Ephrin A1 (EFNA1), NCK1, 2 EPHA2 {O4'-phospho-L-tyrosine at 594}, GIT1 {active}
PMID: 19193766
Next: step 17

Step 17.
Inputs: Arf6/GTP {active} + GDP
Outputs: ARF6/GDP {inactive, form 1} + GTP
Catalyst: Ephrin A1/EPHA2/NCK1/GIT1 {active} [cell-cell junction]
Where:
  Arf6/GTP {active} = complex of Arf6, GTP
  ARF6/GDP {inactive, form 1} = complex of Arf6, GDP
PMID: 19193766

Step 18.
Inputs: zyxin
Outputs: zyxin {active}
Compartment: cell-cell junction
Catalyst: E-cadherin/Ca2+/beta catenin/alpha catenin/p120 catenin {form 1}
PMID: 18413140, 10660044
Next: step 19

Step 19.
Inputs: VASP
Outputs: VASP {active} [cell-cell junction]
Catalyst: zyxin {active} [cell-cell junction]
PMID: 16613855
Next: adherens junction organization, actin cable formation

Step 20. Transport
Inputs: PLEKHA7
Outputs: PLEKHA7 [cell-cell junction]
Catalyst: E-cadherin/Ca2+/beta catenin/alpha catenin/p120 catenin {form 1} [cell-cell junction]
PMID: 19041755
Next: step 21

Step 21. Transport
Inputs: Nezha (CAMSAP3)
Outputs: Nezha (CAMSAP3) [cell-cell junction]
Catalyst: PLEKHA7 [cell-cell junction]
PMID: 19041755
Next: adherens junction assembly

Step 22. Transport
Inputs: Myosin VI (MYO6)
Outputs: Myosin VI (MYO6) [cell-cell junction]
Catalyst: E-cadherin/Ca2+/beta catenin/alpha catenin/p120 catenin {form 1} [cell-cell junction]
PMID: 17664339
Next: step 23

Step 23. Transport
Inputs: Vinculin (VCL) [cytoplasm]
Outputs: Vinculin (VCL) [cell-cell junction]
Catalyst: Myosin VI (MYO6) [cell-cell junction]
PMID: 17664339
Next: regulation of cell-cell adhesion, actin cytoskeleton organization

Step 24. Transport
Inputs: SEC6/SEC8 [cytoplasm]
Outputs: SEC6/SEC8 [cell-cell junction]
Catalyst: E-cadherin/Ca2+/beta catenin/alpha catenin/p120 catenin {form 1} [cell-cell junction] | nectin-2(dimer)/I-afadin/I-afadin/nectin-2(dimer)/I-afadin/I-afadin [cell-cell junction]
Where:
  SEC6/SEC8 = complex of SEC6 (EXOC3), SEC8 (EXOC4)
  nectin-2(dimer)/I-afadin/I-afadin/nectin-2(dimer)/I-afadin/I-afadin = complex of 4 I-afadin (AFDN), 4 nectin-2 (NECTIN2)
PMID: 14709721, 17635938
Next: step 29, establishment of epithelial cell apical/basal polarity

Step 25.
Inputs: MGAT3
Outputs: MGAT3 {active}
Catalyst: E-cadherin/Ca2+/beta catenin/alpha catenin/p120 catenin {form 1} [cell-cell junction]
PMID: 18690644, 16537539
Next: regulation of calcium-dependent cell-cell adhesion

Step 26.
Inputs: Dia (DIAPH1) {inactive}
Outputs: Dia (DIAPH1) {active} [cell-cell junction]
Catalyst: ABI1/Sra1/Nap1 [cell-cell junction]
Where:
  ABI1/Sra1/Nap1 = complex of Nap1 (NCKAP1), Sra1 (CYFIP2), ABI1
PMID: 19158278
Next: adherens junction assembly, actin cable formation

Step 27. Transport
Inputs: Vinculin (VCL)
Outputs: Vinculin (VCL) [cell-cell junction]
Catalyst: E-cadherin/Ca2+/beta catenin/alpha catenin/p120 catenin {form 1} [cell-cell junction]
PMID: 9566974, 10660044
Next: regulation of cell-cell adhesion, actin cytoskeleton organization

Step 28. Transport
Inputs: Syntaxin-4 (STX4)
Outputs: Syntaxin-4 (STX4) [cell-cell junction]
Catalyst: E-cadherin/Ca2+/beta catenin/alpha catenin/p120 catenin {form 1} [cell-cell junction]
PMID: 17635938
Next: step 29, establishment of epithelial cell apical/basal polarity

Step 29. Transport
Inputs: Aquaporin-5 (AQP5) [Golgi apparatus] + Aquaporin-3 (AQP3) [Golgi apparatus]
Outputs: Aquaporin-5 (AQP5) [Golgi apparatus] + Aquaporin-3 (AQP3) [cell-cell junction]
Catalyst: SEC6/SEC8 [cell-cell junction] | Syntaxin-4 (STX4) [cell-cell junction]
Activators (+): the process microtubule-based movement
PMID: 17635938

Step 30. Transport
Inputs: KIF3C (KIFC3)
Outputs: KIF3C (KIFC3) [cell-cell junction]
Catalyst: E-cadherin/Ca2+/beta catenin/alpha catenin/p120 catenin {form 1} [cell-cell junction]
PMID: 19041755
Next: adherens junction assembly

Step 31. Complex assembly
Inputs: 2 EGF [extracellular region] + 2 EGFR [integral to membrane]
Outputs: EGFR/EGFR/EGF/EGF {form 1} [integral to membrane]
Inhibited by: E-cadherin/Ca2+/beta catenin/alpha catenin/p120 catenin {form 1} [cell-cell junction]
Where:
  EGFR/EGFR/EGF/EGF {form 1} = complex of 2 EGFR {active}, 2 EGF
PMID: 7962096, 8660958, 15057284

Step 32. Complex assembly
Inputs: IGF-1R heterotetramer + IGF1
Outputs: IGF-1R heterotetramer/IGF1
Inhibited by: E-cadherin/Ca2+/beta catenin/alpha catenin/p120 catenin {form 1} [cell-cell junction]
Where:
  IGF-1R heterotetramer = complex of 2 IGF-1R alpha (IGF1R), 2 IGF-IR beta (IGF1R)
  IGF-1R heterotetramer/IGF1 = complex of 2 IGF1, 2 IGF-1R alpha (IGF1R), 2 IGF-IR beta (IGF1R)
PMID: 15057284

Step 33. Complex assembly
Inputs: HGF [extracellular region] + MET
Outputs: HGF/MET
Inhibited by: E-cadherin/Ca2+/beta catenin/alpha catenin/p120 catenin {form 1} [cell-cell junction]
Where:
  HGF/MET = complex of MET {active, O-phospho-L-serine at 956, O4'-phospho-L-tyrosine at 1093, O4'-phospho-L-tyrosine at 1230, O4'-phospho-L-tyrosine at 1234, O4'-phospho-L-tyrosine at 1235, O4'-phospho-L-tyrosine at 1313, O4'-phospho-L-tyrosine at 1349, O4'-phospho-L-tyrosine at 1356, O4'-phospho-L-tyrosine at 1365}, HGF
PMID: 15057284

Members (43): ABI1, ACTN1, AFDN, AQP3, AQP5, ARF6, CAMSAP3, CDH1, CTNNA1, CTNNB1, CTNND1, CYFIP2, DIAPH1, EFNA1, EGF, EGFR, ENAH, EPHA2, EXOC1, EXOC3, EXOC4, GIT1, HGF, IGF1R, KIFC3, LIMA1, LPP, MET, MGAT3, MYL2, MYO6, NCK1, NCKAP1, NECTIN2, P01343, PIP5K1C, PLEKHA7, RHOA, ROCK1, STX4, VASP, VCL, ZYX